MNXR197159: reaction in the MetaNetX namespace

Reaction: 1,3,4,6,8,15-Hexahydroxy-10,13-dimethyl-dibenzo[a,o]perylene-7,16-dione + a reduced two electron carrier + O2 = Hypericin + Acceptor + 2 H2O
Not balanced or not checked.
Compounds:
- 1,3,4,6,8,15-Hexahydroxy-10,13-dimethyl-dibenzo[a,o]perylene-7,16-dione (MNXM1366940; seedM:cpd25733), C30H16O8, charge -2, SMILES CC1=CC(O)=C2C(=C1)C1=C3C4=CC(C)=CC(O)=C4C(O)=C4C(=O)C=C([O-])C(=C43)C3=C1C(=C2O)C(=O)C=C3[O-]
- a reduced two electron carrier (MNXM36; metacycM:Donor-H2), H4*, charge 0, SMILES [H][*]([H])([H])[H]
- O2 (MNXM735438; chebi:15379), O2, charge 0, SMILES O=O
- Hypericin (MNXM1368709; seedM:cpd04770), C30H14O8, charge -2, SMILES CC1=CC(O)=C2C(O)=C3C(=O)C=C([O-])C4=C3C3=C2C1=C1C(C)=CC(O)=C2C(O)=C5C(=O)C=C([O-])C4=C5C3=C21
- Acceptor (MNXM8975; keggC:C00028)
- H2O (WATER; mnx:WATER), H2O, charge 0, SMILES [H]O[H]

The same reaction in each source database:
- ModelSEED rxn46567: O2 + 1,3,4,6,8,15-Hexahydroxy-10,13-dimethyl-dibenzo[a,o]perylene-7,16-dione + Donor-H2 = 2 H2O + Hypericin + Acceptor
